A KEGG ortholog group

Diseases:
  Primary ciliary dyskinesia (H00564)

Functional classification:
  KEGG Orthology (KO) > Brite Hierarchies > Protein families: signaling and cellular processes > Cilium and associated proteins
  KEGG Orthology (KO) > Brite Hierarchies > Protein families: signaling and cellular processes > Cytoskeleton proteins
  Cilium and associated proteins > Motile cilia and associated proteins > Dynein assembly factors
  Cytoskeleton proteins > Eukaryotic cytoskeleton proteins > Microtubules > Tubulin-binding proteins > Dyneins > Dynein-related proteins

Name of this ortholog: dynein axonemal assembly factor 5
KEGG ortholog K19759
Symbol: DNAAF5

Genes in model organisms:
  Homo sapiens (human): DNAAF5
  Mus musculus (house mouse): Dnaaf5
  Drosophila melanogaster (fruit fly): Dnaaf5
  Rattus norvegicus (rat): Dnaaf5
  Danio rerio (zebrafish): 100333660

References:
  Diggle CP et al. HEATR2 plays a conserved role in assembly of the ciliary motile apparatus. PLoS Genet 10:e1004577 (2014) doi:10.1371/journal.pgen.1004577
